3beta-Hydroxysterol (cpd01808) in ModelSEED biochemistry

formula C17H28O, charge 0, mass 248.0; SMILES O[C@H]1CCC2C(CCC3C4CCCC4CCC23)C1; InChIKey FPXSXMFOYWRHDX-HZGJFSSPSA-N

KEGG C02799

Formed in:
- H2O + Steryl ester <=> 3beta-Hydroxysterol + Fatty acid (rxn15303, EC 3.1.1.13)
- Squalene 2,3-oxide => 3beta-Hydroxysterol (rxn15304)
Consumed in:
- 3beta-Hydroxysterol + Triglyceride <=> 3beta-Hydroxysterol ester + 1,2-Diacyl-sn-glycerol (rxn06569, EC 2.3.1.77)
- UDP-glucose + 3beta-Hydroxysterol <=> UDP + H+ + Sterol 3-beta-D-glucoside (rxn15301, EC 2.4.1.173)
- 3beta-Hydroxysterol + Lecithin <=> 2-Lysolecithin + Steryl ester (rxn15302, EC 2.3.1.43)
- 3beta-Hydroxysterol + 1,2-Diacyl-sn-glycerol <=> Glyceride + Steryl ester (rxn15353, EC 2.3.1.73)